MNXR198312: Fatty Acid Beta Oxidation (C16:2->C14:2), Mitochondrial

Reaction: NADH + acetyl-CoA + FADH2 + cis,cis-tetradeca-5,8-dienoyl-CoA = FAD + 7,10-Hexadecadienoyl Coenzyme A + H(+) + CoA + NAD(+) + H2O
Mass and charge balanced.
Compounds:
- NADH (MNXM10; chebi:57945), C21H27N7O14P2, charge -2, SMILES NC(=O)C1=CN([C@@H]2O[C@H](COP(=O)([O-])OP(=O)([O-])OC[C@H]3O[C@@H](N4C=NC5=C4N=CN=C5N)[C@H](O)[C@@H]3O)[C@@H](O)[C@H]2O)C=CC1
- acetyl-CoA (MNXM1104266; chebi:57288), C23H34N7O17P3S, charge -4, SMILES CC(=O)SCCNC(=O)CCNC(=O)[C@H](O)C(C)(C)COP(=O)([O-])OP(=O)([O-])OC[C@H]1O[C@@H](N2C=NC3=C2N=CN=C3N)[C@H](O)[C@@H]1OP(=O)([O-])[O-]
- FADH2 (MNXM1105762; chebi:58307), C27H33N9O15P2, charge -2, SMILES CC1=CC2=C(C=C1C)N(C[C@H](O)[C@H](O)[C@H](O)COP(=O)([O-])OP(=O)([O-])OC[C@H]1O[C@@H](N3C=NC4=C3N=CN=C4N)[C@H](O)[C@@H]1O)C1=C(N2)C(=O)NC(=O)N1
- cis,cis-tetradeca-5,8-dienoyl-CoA (MNXM1364054; chebi:70713), C35H58N7O17P3S, charge 0, SMILES CCCCC/C=C\C/C=C\CCCC(=O)SCCNC(=O)CCNC(=O)[C@H](O)C(C)(C)COP(=O)(O)OP(=O)(O)OC[C@H]1O[C@@H](N2C=NC3=C2N=CN=C3N)[C@H](O)[C@@H]1OP(=O)(O)O
- FAD (MNXM1364149; chebi:57692), C27H33N9O15P2, charge 0, SMILES CC1=CC2=C(C=C1C)N(C[C@H](O)[C@H](O)[C@H](O)COP(=O)(O)OP(=O)(O)OC[C@H]1O[C@@H](N3C=NC4=C3N=CN=C4N)[C@H](O)[C@@H]1O)C1=NC(=O)NC(=O)C1=N2
- 7,10-Hexadecadienoyl Coenzyme A (MNXM1372157; biggM:hexddcoa), C37H58N7O17P3S, charge -4, SMILES CCCCCC=CCC=CCCCCCC(=O)SCCNC(=O)CCNC(=O)[C@H](O)C(C)(C)COP(=O)([O-])OP(=O)([O-])OC[C@H]1O[C@@H](N2C=NC3=C(N)N=CN=C32)[C@H](O)[C@@H]1OP(=O)([O-])[O-]
- H(+) (MNXM1; mnx:PROTON), H, charge 1, SMILES [H+]
- CoA (MNXM727276; chebi:57287), C21H32N7O16P3S, charge -4, SMILES CC(C)(COP(=O)([O-])OP(=O)([O-])OC[C@H]1O[C@@H](N2C=NC3=C2N=CN=C3N)[C@H](O)[C@@H]1OP(=O)([O-])[O-])[C@@H](O)C(=O)NCCC(=O)NCCS
- NAD(+) (MNXM8; chebi:57540), C21H26N7O14P2, charge -1, SMILES NC(=O)C1=CC=C[N+]([C@@H]2O[C@H](COP(=O)([O-])OP(=O)([O-])OC[C@H]3O[C@@H](N4C=NC5=C4N=CN=C5N)[C@H](O)[C@@H]3O)[C@@H](O)[C@H]2O)=C1
- H2O (WATER; mnx:WATER), H2O, charge 0, SMILES [H]O[H]

The same reaction in each source database:
- BiGG FAOXC162C142m (Fatty Acid Beta Oxidation (C16:2->C14:2), Mitochondrial): Acetyl-CoA + Flavin adenine dinucleotide reduced + H+ + Nicotinamide adenine dinucleotide - reduced + 5,8-Tetradecadienoyl Coenzyme A = Coenzyme A + Flavin adenine dinucleotide oxidized + H2O H2O + Nicotinamide adenine dinucleotide + 7,10-Hexadecadienoyl Coenzyme A
